Organism: Homo sapiens
Source: PhosphoSitePlus regulatory sites

Modified sites with a known effect (1):
- K141 ubiquitylation: SNVYDLLkDLEEGIQ | function: protein degradation | note: K141R mutant increases its half-life and increase in half-life occurs in the bloodstream | PMID 34200910

Protein: GH1 (growth hormone 1)
Protein type: Hormone; Secreted; Secreted, signal peptide
UniProt: P01241
